1,2-(9Z,12Z-octadecadienoyl)-sn-glycero-3-phosphoethanolamine (cpd25145) in ModelSEED biochemistry

formula C41H74NO8P, charge 0, mass 753.0; SMILES CCCCC/C=C\C/C=C\CCCCCCCC(=O)OC[C@H](COP(=O)([O-])OCC[NH3+])OC(=O)CCCCCCC/C=C\C/C=C\CCCCC; InChIKey SSCDRSKJTAQNNB-DWEQTYCFSA-N

Synonyms: 1,2-di-(9Z,12Z-octadecadienoyl)-sn-glycero-3-phosphoethanolamine; 1,2-di-(9Z,12Z-octadecadienoyl)-sn-phosphatidylethanolamine zwitterion; 1-18:2-2-18:2-phosphatidylethanolamine; 18:2-18:2-PE; PE(18:2(9Z,12Z)/18:2(9Z,12Z)) zwitterion; phosphatidylethanolamine (1-18:2-2-18:2)

MetaCyc CPD-8294; ChEBI 172403

Formed in:
- H2O [inside] + ATP [inside] + 1,2-(9Z,12Z-octadecadienoyl)-sn-glycero-3-phosphoethanolamine [inside] => ADP [inside] + Phosphate [inside] + H+ [inside] + 1,2-(9Z,12Z-octadecadienoyl)-sn-glycero-3-phosphoethanolamine [outside] (rxn18253, EC 3.6.3.1)
Consumed in:
- 1,2-(9Z,12Z-octadecadienoyl)-sn-glycero-3-phosphoethanolamine + 1-14:0-2-lysophosphatidylcholine <=> 1-(9Z,12Z-octadecadienoyl)-sn-glycero-3-phosphoethanolamine + 1-tetradecanoyl-2-(9Z,12Z-octadecadienoyl)-sn-glycero-3-phosphocholine (rxn56351)
- S-Adenosyl-L-methionine + 1,2-(9Z,12Z-octadecadienoyl)-sn-glycero-3-phosphoethanolamine <=> S-Adenosyl-homocysteine + H+ + 1,2-di-(9Z,12Z-octadecadienoyl)-sn-glycero-3-phospho-N-methylethanolamine (rxn56983)